# BirA regulon

Organism: Edwardsiella tarda EIB202
Source: RegPrecise 3
Regulator type: Transcription factor
Regulation mode: repressor
Size: 6 genes in 2 operons
Method: comparative genomics reconstruction; positions are relative to the first gene's start codon

Regulated operons:
- bioA. Site: ATGTCAACC-(16)-GGTTTACAG at -141 (score 8.8). Genes: bioA (ETAE_2555): Adenosylmethionine-8-amino-7-oxononanoate aminotransferase (EC 2.6.1.62).
- bioB-bioF-bioF-bioC-bioD. Site: CTGTAAACC-(16)-GGTTGACAT at -94 (score 8.8). Genes: bioB (ETAE_2554): Biotin synthase (EC 2.8.1.6); bioF (ETAE_2553): 8-amino-7-oxononanoate synthase (EC 2.3.1.47); bioF (ETAE_2552): 8-amino-7-oxononanoate synthase (EC 2.3.1.47); bioC (ETAE_2551): Biotin synthesis protein bioC; bioD (ETAE_2550): Dethiobiotin synthetase (EC 6.3.3.3).

Biological process: Biotin biosynthesis
Effector: Biotin
Regulator family: BirA
Regulator locus tag: ETAE_0166
Regulog: BirA - Enterobacteriales
